Text mining of the figure suggests these Homo sapiens genes: KITLG, DOCK4, HGF, FGF7, AKT3, EGFR, PDGFD, FGF2, SIPA1L2, PDGFRA, GNAQ, THBS1, SIPA1L3, ITGA2B, NGFR, FYB1, PLCB1, GNAO1, PLCB2, SIPA1, FLT1, PRKCB, RAC2, ITGAL, MAP2K1, PARD3, PFN1, CDH1

Caption: Gene network of “Rap1 signaling pathway” term enriched in both IgG4-RD tissue proteomic data and LSG transcriptomic dataset.
Paper: Multiple Processes May Involve in the IgG4-RD Pathogenesis: An Integrative Study via Proteomic and Transcriptomic Analysis. Shaozhe Cai, et al. Front Immunol. 2020;11:1795. PMC7468437, F6
Pathway figure: Gene network of “Rap1 signaling pathway” term enriched in both IgG4-RD tissue proteomic data and LSG transcriptomic dataset
